ATP:riboflavin 5'-phosphotransferase
KEGG reaction R00549

[Equation]
ATP + Riboflavin <=> ADP + FMN

[Compounds]
* ATP (C00002, C10H16N5O13P3)
* ADP (C00008, C10H15N5O10P2)
* FMN (C00061, C17H21N4O9P)
* Riboflavin (C00255, C17H20N4O6)

[Substrate-product pairs]
* ATP / ADP (RC00002)
* FMN / Riboflavin (RC00017)

[Pathways]
* Riboflavin metabolism (map00740)
* Metabolic pathways (map01100)
* Biosynthesis of secondary metabolites (map01110)
* Biosynthesis of cofactors (map01240)

[Modules]
* Riboflavin biosynthesis, plants and bacteria, GTP => riboflavin/FMN/FAD (M00125)
* Riboflavin biosynthesis, fungi, GTP => riboflavin/FMN/FAD (M00911)

[Enzymes]
* riboflavin kinase (EC 2.7.1.26)

[Orthologs]
* riboflavin kinase (RFK, FMN1, K00861): human RFK; budding yeast FMN1
* riboflavin kinase / FMN adenylyltransferase (ribF, K11753): E. coli ribF
* riboflavin kinase / FMN hydrolase (FHY, K20884): Arabidopsis FMN/FHY

[Cross-references]
* RHEA: 14360
